# Signaling by Triiodothyronine
Organism: Homo sapiens
Source: CellPhoneDB v5

Ligand -> receptor pairs (+ joins subunits):
1. Triiodothyronine (made or released through DIO3+TG) -> THRA (ligand-receptor)
2. Triiodothyronine (made or released through DIO3+TG) -> THRB (ligand-receptor)

Ligand-side genes: DIO3 (Thyroxine 5-deiodinase); TG (Thyroglobulin)
Receptor genes: THRA (Thyroid hormone receptor alpha); THRB (Thyroid hormone receptor beta)